Defective CSF2RB causes SMDP5

Organism: Homo sapiens
Source: Reactome R-HSA-5688849

Surfactant catabolism by alveolar macrophages plays a small but critical part in surfactant recycling and metabolism. Upon ligand binding, granulocyte-macrophage colony-stimulating factor receptor (GM-CSFR), a heterodimer of alpha (CSF2RA) and beta (CSF2RB) subunits, initiates a signalling process that not only induces proliferation, differentiation and functional activation of hematopoietic cells but can also determine surfactant uptake into alveolar macrophages and its degradation via clathrin-coated vesicles. Defects in human CSF2RB can cause pulmonary surfactant metabolism dysfunction 5 (SMDP5; MIM:614370, aka pulmonary alveolar proteinosis 5, PAP5), a rare lung disorder due to impaired surfactant homeostasis characterised by alveoli filling with floccular material causing respiratory failure (Greenhill & Kotton 2009, Whitsett et al. 2015).
Evidence (PubMed): 25621661, 19666756

Part of: Diseases associated with surfactant metabolism

Steps:

Reaction 1: Defective CSF2RB does not bind SFTPs
Failed reaction: it does not take place, and no products form. Normal inputs: CSF2RA:CSF2RB mutants [plasma membrane] + SFTPB dimer [extracellular region] + SFTPAs [extracellular region] + SFTPD 12mer [extracellular region] + SFTPC [extracellular region]
Surfactant catabolism by alveolar macrophages plays a small but critical part in surfactant recycling and metabolism. Upon ligand binding, granulocyte-macrophage colony-stimulating factor receptor (GM-CSF), a heterodimer of alpha (CSF2RA) and beta (CSF2RB) subunits, initiates a signalling process that not only induces proliferation, differentiation and functional activation of hematopoietic cells but can also determine surfactant uptake into alveolar macrophages and its degradation via clathrin-coated vesicles. Defects in human CSF2RB can cause pulmonary surfactant metabolism dysfunction 5 (SMDP5; MIM:614370, aka pulmonary alveolar proteinosis 5, PAP5), a rare lung disorder due to impaired surfactant homeostasis characterised by alveoli filling with floccular material causing respiratory failure. Mutations in CSF2RB that cause SMDP5 are R211Efs*54 and S271L (Tanaka et al. 2011, Suzuki et al. 2011).
Where:
  CSF2RA:CSF2RB mutants = complex of CSF2RB mutants, CSF2RA
  CSF2RB mutants = any of CSF2RB R211Efs*54, CSF2RB S271L
  CSF2RB R211Efs*54: with Replacement of residues 211 to 263 by EYGPAWPQVLGSQDVPASGAQRFAGTPSQGMRPSPRTWSASLTGPPCSAAPGR
  SFTPB dimer = complex of 2 SFTPB
  SFTPAs = any of SFTA3, SFTPA1 18mer, SFTPA2 18mer
  SFTPA1 18mer = complex of 6 SFTPA1 trimer
  SFTPA1 trimer = complex of 3 SFTPA1
  SFTPA2 18mer = complex of 6 SFTPA2 trimer
  SFTPA2 trimer = complex of 3 SFTPA2
  SFTPD 12mer = complex of 4 SFTPD trimer
  SFTPD trimer = complex of 3 SFTPD
Evidence (PubMed): 21205713, 21075760

Participating genes (8): CSF2RA, CSF2RB, SFTA3, SFTPA1, SFTPA2, SFTPB, SFTPC, SFTPD